Olefin Biosynthesis (MetaCyc pathway class)

ModelSEED biochemistry holds 21 reactions in this class.

Broader classes: Carbohydrate Biosynthesis

Narrower classes: Alkene Biosynthesis

Pathways whose reactions all fall in this class (6):
- (Z)-9-tricosene biosynthesis (3 reactions)
- cis-alkene biosynthesis (4 reactions)
- hentriaconta-3,6,9,12,15,19,22,25,28-nonaene biosynthesis (4 reactions)
- lycopadiene biosynthesis (7 reactions)
- terminal olefins biosynthesis I (1 reactions)
- terminal olefins biosynthesis II (2 reactions)